CYP2 family: physiological enzymes subset
Class: enzyme

Members:
- CYP2R1: CYP2R1 (cytochrome P450 family 2 subfamily R member 1)
- CYP2S1: CYP2S1 (cytochrome P450 family 2 subfamily S member 1)
- CYP2U1: CYP2U1 (cytochrome P450 family 2 subfamily U member 1)
- CYP2W1: CYP2W1 (cytochrome P450 family 2 subfamily W member 1)